Organism: Aromatoleum aromaticum (strain DSM 19018 / LMG 30748 / EbN1) (Azoarcus sp. (strain EbN1))

Sub-pathway: L-isoleucine from 2-oxobutanoate
Step 2 of 4: Ketol-acid reductoisomerase (NADP(+)), gene ilvC (AZOSEA40450), UniProt Q5NXP4, EC 1.1.1.86
  (2R)-2,3-dihydroxy-3-methylbutanoate + NADP(+) = (2S)-2-acetolactate + NADPH + H(+) [RHEA:22068]
  (2R,3R)-2,3-dihydroxy-3-methylpentanoate + NADP(+) = (S)-2-ethyl-2-hydroxy-3-oxobutanoate + NADPH + H(+) [RHEA:13493]
  Cofactors: Mg(2+)
  Evidence for the pathway: by sequence model
Step 3 of 4: Dihydroxy-acid dehydratase 1, gene ilvD1 (AZOSEA02430), UniProt Q5P8J4, EC 4.2.1.9
  (2R)-2,3-dihydroxy-3-methylbutanoate => 3-methyl-2-oxobutanoate + H2O [RHEA:24809]
  (2R,3R)-2,3-dihydroxy-3-methylpentanoate => (S)-3-methyl-2-oxopentanoate + H2O [RHEA:27694]
  Cofactors: [2Fe-2S] cluster, Mg(2+)
  Evidence for the pathway: by sequence model
Step 3 of 4: Dihydroxy-acid dehydratase 2, gene ilvD2 (AZOSEA09850), UniProt Q5P6F1, EC 4.2.1.9
  (2R)-2,3-dihydroxy-3-methylbutanoate => 3-methyl-2-oxobutanoate + H2O [RHEA:24809]
  (2R,3R)-2,3-dihydroxy-3-methylpentanoate => (S)-3-methyl-2-oxopentanoate + H2O [RHEA:27694]
  Cofactors: [2Fe-2S] cluster, Mg(2+)
  Function: Functions in the biosynthesis of branched-chain amino acids. Catalyzes the dehydration of (2R,3R)-2,3-dihydroxy-3-methylpentanoate (2,3-dihydroxy-3-methylvalerate) into 2-oxo-3-methylpentanoate (2-oxo-3-methylvalerate) and of (2R)-2,3-dihydroxy-3-methylbutanoate (2,3-dihydroxyisovalerate) into 2-oxo-3-methylbutanoate (2-oxoisovalerate), the penultimate precursor to L-isoleucine and L-valine, respectively.
  Evidence for the pathway: by sequence model
Step 3 of 4: Dihydroxy-acid dehydratase 3, gene ilvD3 (AZOSEA38680), UniProt Q5NY71, EC 4.2.1.9
  (2R)-2,3-dihydroxy-3-methylbutanoate => 3-methyl-2-oxobutanoate + H2O [RHEA:24809]
  (2R,3R)-2,3-dihydroxy-3-methylpentanoate => (S)-3-methyl-2-oxopentanoate + H2O [RHEA:27694]
  Cofactors: [2Fe-2S] cluster, Mg(2+)
  Evidence for the pathway: by sequence model

Pathway: L-isoleucine biosynthesis (amino-acid biosynthesis) in Aromatoleum aromaticum (strain DSM 19018 / LMG 30748 / EbN1) (Azoarcus sp. (strain EbN1)).
